Regulatory mechanism of ERK1/2 signaling in promoting insulin secretion and insulin resistance
The role of ERK1/2 signaling in diabetes: pathogenic and therapeutic implications. Hanlin Xu, et al. Front Pharmacol. 2025;16(NA). PMC12098375, F1

The regulatory mechanism of ERK1/2 signaling in promoting insulin secretion and insulin resistance. High glucose can activate the ERK1/2 signaling pathway by increasing Ca2+ influx and ROS production, leading to the entry of activated ERK into the nucleus. ERK1/2 in the nucleus can then activate downstream promoters, promoting the proliferation of islet β cells and the secretion of insulin. Activated ERK1/2 can lead to increased serine phosphorylation and decreased tyrosine phosphorylation of RS1, thereby inhibiting the downstream PI3K/Akt signaling pathway of insulin and ultimately causing insulin metabolism disorders

Text mining of the figure suggests these Homo sapiens genes: EGF, IRS1, GRB2
